Relations of Homo sapiens MRPS15P1 in Comparative Toxicogenomics Database, through Pathway Commons

MRPS15P1 is affected by S-(1,2-dichlorovinyl)-L-cysteine [PMID 35811015]; lipopolysaccharide [PMID 35811015].